Monobasic sodium phosphate monohydrate and dibasic sodium phosphate anhydrous
KEGG drug D08815
Also called: Z-521; Visiclear (TN)

Properties:
  Component: Monobasic sodium phosphate monohydrate, Dibasic sodium phosphate anhydrous

Efficacy:
  Antihypophosphatemia, Laxative

Classification:
  USP drug classification > Gastrointestinal Agents > Gastrointestinal Agents, Other > Sodium Phosphate Monobasic Monohydrate/ Sodium Phosphate Dibasic Anhydrous
  Therapeutic category of drugs in Japan > 3  Agents affecting metabolism > 32  Nutrients, tonics > 322  Mineral preparations > 3229  Others
  Therapeutic category of drugs in Japan > 7  Agents not mainly for therapeutic purpose > 79  Other agents not mainly for therapeutic purpose > 799  Miscellaneous > 7990  Miscellaneous

Comment:
  Therapeutic category: 3229 7990
  Product: D08815<JP/US>

Cross-references:
  PubChem: 96025498
